Model study of ATP and ADP buffering, transport of Ca(2+) and Mg(2+), and regulation of ion pumps in ventricular myocyte (CellML model, repository ModelEngineering/ExplorerSB)

Publication: PMID 11463611

This CellML model runs in both COR and OpenCell to recreate the published results. The units have been checked and they are consistent. We thank the original model author Anushka Michailova for providing us with the MATLAB code for this model. Please note when running a simultaion the step size has to be smaller than 0.005 seconds.
ABSTRACT: We extended the model of the ventricular myocyte by Winslow et al. (Circ. Res 1999, 84:571-586) by incorporating equations for Ca(2+) and Mg(2+) buffering and transport by ATP and ADP and equations for MgATP regulation of ion transporters (Na(+)-K(+) pump, sarcolemmal and sarcoplasmic Ca(2+) pumps). The results indicate that, under normal conditions, Ca(2+) binding by low-affinity ATP and diffusion of CaATP may affect the amplitude and time course of intracellular Ca(2+) signals. The model also suggests that a fall in ATP/ADP ratio significantly reduces sarcoplasmic Ca(2+) content, increases diastolic Ca(2+), lowers systolic Ca(2+), increases Ca(2+) influx through L-type channels, and decreases the efficiency of the Na(+)/Ca(2+) exchanger in extruding Ca(2+) during periodic voltage-clamp stimulation. The analysis suggests that the most important reason for these changes during metabolic inhibition is the down-regulation of the sarcoplasmic Ca(2+)-ATPase pump by reduced diastolic MgATP levels. High Ca(2+) concentrations developed near the membrane might have a greater influence on Mg(2+), ATP, and ADP concentrations than that of the lower Ca(2+) concentrations in the bulk myoplasm. The model predictions are in general agreement with experimental observations measured under normal and pathological conditions.
The original paper reference is cited below:
Model study of ATP and ADP buffering, transport of Ca(2+) and Mg(2+), and regulation of ion pumps in ventricular myocyte, Anushka Michailova and Andrew McCulloch, 2001, Biophysical Journal, 81, 614-629. PubMed ID: 11463611

Component membrane
  values: V = -96.1638 millivolt, R = 8.31447 joule per mole kelvin, T = 310 kelvin, F = 96.4853 coulomb per millimole, C_sc = 0.001 microF per cm2, stim_start = 0.1 second, stim_end = 1e+08 second, stim_period = 1 second, stim_duration = 0.0005 second, stim_amplitude = -100 microA per microF
  i_Stim = {stim_amplitude if time >= stim_start and time <= stim_end and time - stim_start - floor((time - stim_start) / stim_period) * stim_period <= stim_duration; otherwise 0}
  d(V)/dtime = (-1) * 1 * (i_Na + i_Ca + i_Ca_K + i_Kr + i_Ks + i_to1 + i_K1 + i_Kp + i_NaCa + i_NaK + i_p_Ca + i_Na_b + i_Ca_b + i_Stim) / C_sc
Component fast_sodium_current
  values: g_Na = 12.8 milliS per microF
  E_Na = R * T / F * ln(Na_o / Na_i)
  i_Na = g_Na * m^3 * h * j * (V - E_Na)
Component fast_sodium_current_m_gate
  values: m = 0.0328302
  E0_m = V + 47.13
  alpha_m = {320 / (0.1 - 0.005 * E0_m) if abs(E0_m) < 1e-05; otherwise 320 * E0_m / (1 - exp((-0.1) * E0_m))}
  beta_m = 80 * exp((-V) / 11)
  d(m)/dtime = {alpha_m * (1 - m) - beta_m * m if V >= -90; otherwise 0}
Component fast_sodium_current_h_gate
  values: h = 0.988354
  alpha_h = {135 * exp((80 + V) / (-6.8)) if V < -40; otherwise 0}
  beta_h = {3560 * exp(0.079 * V) + 310000 * exp(0.35 * V) if V < -40; otherwise 1000 / (0.13 * (1 + exp((V + 10.66) / (-11.1))))}
  d(h)/dtime = alpha_h * (1 - h) - beta_h * h
Component fast_sodium_current_j_gate
  values: j = 0.99254
  alpha_j = {1000 * (-(127140 * exp(0.2444 * V) + 3.474e-05 * exp((-0.04391) * V))) * (V + 37.78) / (1 + exp(0.311 * (V + 79.23))) if V < -40; otherwise 0}
  beta_j = {121.2 * exp((-0.01052) * V) / (1 + exp((-0.1378) * (V + 40.14))) if V < -40; otherwise 300 * exp((-2.535e-07) * V) / (1 + exp((-0.1) * (V + 32)))}
  d(j)/dtime = alpha_j * (1 - j) - beta_j * j
Component rapid_activating_delayed_rectifiyer_K_current
  values: g_Kr = 0.0034 milliS per microF
  E_K = R * T / F * ln(K_o / K_i)
  f_K_o = sqrt(K_o / 4)
  R_V = 1 / (1 + 1.4945 * exp(0.0446 * V))
  i_Kr = g_Kr * f_K_o * R_V * X_kr * (V - E_K)
Component rapid_activating_delayed_rectifiyer_K_current_X_kr_gate
  values: X_kr = 0.51, tau_factor = 1
  K12 = exp(-5.495 + 0.1691 * V)
  K21 = exp(-7.677 - 0.0128 * V)
  X_kr_inf = K12 / (K12 + K21)
  tau_X_kr = 0.001 / (K12 + K21) + tau_factor * 0.027
  d(X_kr)/dtime = (X_kr_inf - X_kr) / tau_X_kr
Component slow_activating_delayed_rectifiyer_K_current
  values: g_Ks = 0.0027134 milliS per microF
  E_Ks = R * T / F * ln((K_o + 0.01833 * Na_o) / (K_i + 0.01833 * Na_i))
  i_Ks = g_Ks * X_ks^2 * (V - E_Ks)
Component slow_activating_delayed_rectifiyer_K_current_X_ks_gate
  values: X_ks = 0.264
  X_ks_infinity = 1 / (1 + exp((-(V - 24.7)) / 13.6))
  tau_X_ks = 0.001 / (7.19e-05 * (V - 10) / (1 - exp((-0.148) * (V - 10))) + 0.000131 * (V - 10) / (exp(0.0687 * (V - 10)) - 1))
  d(X_ks)/dtime = (X_ks_infinity - X_ks) / tau_X_ks
Component transient_outward_potassium_current
  values: g_to1 = 0.23815 milliS per microF
  i_to1 = g_to1 * X_to1 * Y_to1 * (V - E_K)
Component transient_outward_potassium_current_X_to1_gate
  values: X_to1 = 2.63
  alpha_X_to1 = 45.16 * exp(0.03577 * V)
  beta_X_to1 = 98.9 * exp((-0.06237) * V)
  d(X_to1)/dtime = alpha_X_to1 * (1 - X_to1) - beta_X_to1 * X_to1
Component transient_outward_potassium_current_Y_to1_gate
  values: Y_to1 = 0.99
  alpha_Y_to1 = 5.415 * exp((-(V + 33.5)) / 5) / (1 + 0.051335 * exp((-(V + 33.5)) / 5))
  beta_Y_to1 = 5.415 * exp((V + 33.5) / 5) / (1 + 0.051335 * exp((V + 33.5) / 5))
  d(Y_to1)/dtime = alpha_Y_to1 * (1 - Y_to1) - beta_Y_to1 * Y_to1
Component time_independent_potassium_current
  values: g_K1 = 2.8 milliS per microF, K_mK1 = 13 millimolar
  i_K1 = g_K1 * K1_infinity_V * K_o / (K_o + K_mK1) * (V - E_K)
Component time_independent_potassium_current_K1_gate
  K1_infinity_V = 1 / (2 + exp(1.5 * F / (R * T) * (V - E_K)))
Component plateau_potassium_current
  values: g_Kp = 0.002216 milliS per microF
  i_Kp = g_Kp * Kp_V * (V - E_K)
Component plateau_potassium_current_Kp_gate
  Kp_V = 1 / (1 + exp((7.488 - V) / 5.98))
Component Na_Ca_exchanger
  values: K_mCa = 1.38 millimolar, K_mNa = 87.5 millimolar, K_NaCa = 0.3 microA per microF, K_sat = 0.2, eta = 0.35
  i_NaCa = K_NaCa * 5000 / ((K_mNa^3 + Na_o^3) * (K_mCa + Ca_o) * (1 + K_sat * exp((eta - 1) * V * F / (R * T)))) * (exp(eta * V * F / (R * T)) * Na_i^3 * Ca_o - exp((eta - 1) * V * F / (R * T)) * Na_o^3 * Ca_i)
Component sodium_potassium_pump
  values: I_NaK = 0.693 microA per microF, K_mNa_i = 10 millimolar, K_mK_o = 1.5 millimolar
  f_NaK = 1 / (1 + 0.1245 * exp((-0.1) * V * F / (R * T)) + 0.0365 * sigma * exp((-V) * F / (R * T)))
  sigma = 1 / 7 * (exp(Na_o / 67.3) - 1)
  i_NaK = MgATP_i / MgATP_i0 * i_NaK_winslow
  i_NaK_winslow = I_NaK * f_NaK / (1 + (K_mNa_i / Na_i)^1.5) * K_o / (K_o + K_mK_o)
Component sarcolemmal_calcium_pump
  values: K_mpCa = 5e-05 millimolar, I_pCa = 0.05 microA per microF
  i_p_Ca = MgATP_i / MgATP_i0 * i_p_Ca_winslow
  i_p_Ca_winslow = I_pCa * Ca_i / (K_mpCa + Ca_i)
Component calcium_background_current
  values: g_Cab = 0.0003842 milliS per microF
  E_Ca = R * T / (2 * F) * ln(Ca_o / Ca_i)
  i_Ca_b = g_Cab * (V - E_Ca)
Component sodium_background_current
  values: g_Nab = 0.0031 milliS per microF
  i_Na_b = g_Nab * (V - E_Na)
Component L_type_Ca_current
  values: P_Ca = 0.0003125 cm per second, P_K = 5.79e-07 cm per second, i_Ca_half = -0.265 microA per microF, O = 9.84546e-21, O_Ca = 0, a = 2, b = 2, g = 2000 per second, f = 300 per second, gprime = 7000 per second, fprime = 7 per second, omega = 10 per second, C0 = 0.997208, C1 = 6.38897e-05, C2 = 1.535e-09, C3 = 1.63909e-14, C4 = 6.56337e-20, C_Ca0 = 0.00272826, C_Ca1 = 6.99215e-07, C_Ca2 = 6.71989e-11, C_Ca3 = 2.87031e-15, C_Ca4 = 4.59752e-20
  i_Ca = i_Ca_max * y * (O + O_Ca)
  i_Ca_K = p_prime_k / (1 * 1) * y * (O + O_Ca) * V * F^2 / (R * T) * (K_i * exp(V * F / (R * T)) - K_o) / (exp(V * F / (R * T)) - 1)
  p_prime_k = P_K / (1 + i_Ca_max / i_Ca_half)
  i_Ca_max = P_Ca / (1 * 1) * 4 * V * F^2 * 1000 / (R * T) * (0.001 * exp(2 * V * F / (R * T)) - 0.341 * Ca_o) / (exp(2 * V * F / (R * T)) - 1)
  alpha = 400 * exp((V + 2) / 10)
  beta = 50 * exp((-(V + 2)) / 13)
  alpha_a = alpha * a
  beta_b = beta / b
  gamma = 103.75 * Ca_ss / 1
  d(C0)/dtime = beta * C1 + omega * C_Ca0 - (4 * alpha + gamma) * C0
  d(C1)/dtime = 4 * alpha * C0 + 2 * beta * C2 + omega / b * C_Ca1 - (beta + 3 * alpha + gamma * a) * C1
  d(C2)/dtime = 3 * alpha * C1 + 3 * beta * C3 + omega / b^2 * C_Ca2 - (beta * 2 + 2 * alpha + gamma * a^2) * C2
  d(C3)/dtime = 2 * alpha * C2 + 4 * beta * C4 + omega / b^3 * C_Ca3 - (beta * 3 + alpha + gamma * a^3) * C3
  d(C4)/dtime = alpha * C3 + g * O + omega / b^4 * C_Ca4 - (beta * 4 + f + gamma * a^4) * C4
  d(O)/dtime = f * C4 - g * O
  d(C_Ca0)/dtime = beta_b * C_Ca1 + gamma * C0 - (4 * alpha_a + omega) * C_Ca0
  d(C_Ca1)/dtime = 4 * alpha_a * C_Ca0 + 2 * beta_b * C_Ca2 + gamma * a * C1 - (beta_b + 3 * alpha_a + omega / b) * C_Ca1
  d(C_Ca2)/dtime = 3 * alpha_a * C_Ca1 + 3 * beta_b * C_Ca3 + gamma * a^2 * C2 - (beta_b * 2 + 2 * alpha_a + omega / b^2) * C_Ca2
  d(C_Ca3)/dtime = 2 * alpha_a * C_Ca2 + 4 * beta_b * C_Ca4 + gamma * a^3 * C3 - (beta_b * 3 + alpha_a + omega / b^3) * C_Ca3
  d(C_Ca4)/dtime = alpha_a * C_Ca3 + gprime * O_Ca + gamma * a^4 * C4 - (beta_b * 4 + fprime + omega / b^4) * C_Ca4
  d(O_Ca)/dtime = fprime * C_Ca4 - gprime * O_Ca
Component L_type_Ca_current_y_gate
  values: y = 0.798
  y_infinity = 0.8 / (1 + exp((V + 12.5) / 5)) + 0.2
  tau_y = (20 + 600 / (1 + exp((V + 20) / 9.5))) / 1000
  d(y)/dtime = (y_infinity - y) / tau_y
Component RyR_channel
  values: v1 = 1800 per second, k_a_plus = 1.215e+13 millimolar4 per second, k_a_minus = 576 per second, k_b_plus = 4.05e+09 millimolar3 per second, k_b_minus = 1930 per second, k_c_plus = 100 per second, k_c_minus = 0.8 per second, P_O1 = 0, P_O2 = 0, P_C1 = 0.47, P_C2 = 0.53, n = 4, m = 3
  d(P_C1)/dtime = (-k_a_plus) * Ca_ss^n * P_C1 + k_a_minus * P_O1
  d(P_O1)/dtime = k_a_plus * Ca_ss^n * P_C1 - (k_a_minus * P_O1 + k_b_plus * Ca_ss^m * P_O1 + k_c_plus * P_O1) + k_b_minus * P_O2 + k_c_minus * P_C2
  d(P_O2)/dtime = k_b_plus * Ca_ss^m * P_O1 - k_b_minus * P_O2
  d(P_C2)/dtime = k_c_plus * P_O1 - k_c_minus * P_C2
  J_rel = v1 * (P_O1 + P_O2) * (Ca_JSR - Ca_ss)
Component SERCA2a_pump
  values: K_fb = 0.000168 millimolar, K_rb = 3.29 millimolar, Vmaxf = 0.0813 millimolar per second, Vmaxr = 0.318 millimolar per second, K_SR = 1, N_fb = 1.2, N_rb = 1
  fb = (Ca_i / K_fb)^N_fb
  rb = (Ca_NSR / K_rb)^N_rb
  J_up = MgATP_i / MgATP_i0 * J_up_winslow
  J_up_winslow = K_SR * (Vmaxf * fb - Vmaxr * rb) / (1 + fb + rb)
Component intracellular_Ca_fluxes
  values: tau_tr = 0.0005747 second, tau_xfer = 0.0267 second, HTRPNCa = 0.98 millimolar, LTRPNCa = 0.078 millimolar, HTRPN_tot = 0.14, LTRPN_tot = 0.07, k_htrpn_plus = 20000 per millimolar second, k_htrpn_minus = 0.066 per second, k_ltrpn_plus = 40000 per millimolar second, k_ltrpn_minus = 40 per second
  J_tr = (Ca_NSR - Ca_JSR) / tau_tr
  J_xfer = (Ca_ss - Ca_i) / tau_xfer
  J_trpn = HTRPN_tot * J_HTRPNCa + LTRPN_tot * J_LTRPNCa
  J_HTRPNCa = d(HTRPNCa)/dtime
  d(HTRPNCa)/dtime = k_htrpn_plus * Ca_i * (1 - HTRPNCa) - k_htrpn_minus * HTRPNCa
  J_LTRPNCa = d(LTRPNCa)/dtime
  d(LTRPNCa)/dtime = k_ltrpn_plus * Ca_i * (1 - LTRPNCa) - k_ltrpn_minus * LTRPNCa
Component intracellular_ion_concentrations
  values: Na_i = 10 millimolar, Ca_i = 8.464e-05 millimolar, K_i = 159.48 millimolar, Ca_ss = 0.0001315 millimolar, Ca_JSR = 0.2616 millimolar, Ca_NSR = 0.262 millimolar, A_cap = 0.0001534 cm2, V_myo = 2.584e-05 microlitre, V_JSR = 1.6e-07 microlitre, V_NSR = 2.1e-06 microlitre, V_ss = 1.2e-09 microlitre, K_mCMDN = 0.00238 millimolar, K_mEGTA = 0.00015 millimolar, K_mCSQN = 0.8 millimolar, CMDN_tot = 0.05 millimolar, EGTA_tot = 0 millimolar, CSQN_tot = 15 millimolar
  d(Ca_i)/dtime = beta_i * (J_xfer - (J_up + J_trpn) + -(i_p_Ca + i_Ca_b - 2 * i_NaCa) * A_cap * C_sc / (2 * V_myo * F) + k_minus_CaATP * CaATP_i + k_minus_CaADP * CaADP_i - (k_plus_CaATP * Ca_i * ATP_i + k_plus_CaADP * Ca_i * ADP_i))
  d(Na_i)/dtime = (-0) * (i_Na + i_Na_b + i_NaCa * 3 + i_NaK * 3) * A_cap * 1 / (V_myo * F)
  d(K_i)/dtime = (-0) * (i_Ca_K + i_Kr + i_Ks + i_K1 + i_Kp + i_to1 + i_NaK * (-2)) * A_cap * 1 / (V_myo * F)
  beta_i = 1 / (1 + CMDN_tot * K_mCMDN / (K_mCMDN + Ca_i)^2 + EGTA_tot * K_mEGTA / (K_mEGTA + Ca_i)^2)
  beta_SS = 1 / (1 + CMDN_tot * K_mCMDN / (K_mCMDN + Ca_ss)^2 + EGTA_tot * K_mEGTA / (K_mEGTA + Ca_ss)^2)
  beta_JSR = 1 / (1 + CSQN_tot * K_mCSQN / (K_mCSQN + Ca_JSR)^2)
  d(Ca_ss)/dtime = beta_SS * (J_rel * V_JSR / V_ss + k_minus_CaATP * CaATP_ss + k_minus_CaADP * CaADP_ss - (J_xfer * V_myo / V_ss + i_Ca * A_cap * 1 / (2 * V_ss * F) + k_plus_CaATP * Ca_ss * ATP_ss + k_plus_CaADP * Ca_ss * ADP_ss))
  d(Ca_JSR)/dtime = beta_JSR * (J_tr - J_rel)
  d(Ca_NSR)/dtime = J_up * V_myo / V_NSR - J_tr * V_JSR / V_NSR
Component Ca_and_Mg_buffering_by_ATP
  values: CaATP_ss = 0.00025 millimolar, MgATP_i = 6.4395 millimolar, MgATP_i0 = 2.888 millimolar, k_plus_CaATP = 225000 per millimolar second, k_minus_CaATP = 45000 per second, k_plus_CaADP = 125000 per millimolar second, k_minus_CaADP = 193500 per second, CaADP_i = 1.1e-07 millimolar, CaADP_ss = 1.3e-07 millimolar, CaATP_i = 0.000237 millimolar, Mg_ss = 1 millimolar, Mg_i = 1 millimolar, MgADP_i = 0.00298 millimolar, MgADP_ss = 0.00298 millimolar, MgATP_ss = 6.4395 millimolar, ATP_tot = 7 millimolar, k_plus_MgATP = 125000 per millimolar second, k_minus_MgATP = 10875 per second, tau_xfer_CaATP = 0.0534 second, tau_xfer_MgATP = 0.0534 second, tau_xfer_Mg = 0.0267 second, ADP_tot = 0.005 millimolar, k_plus_MgADP = 125000 per millimolar second, k_minus_MgADP = 84500 per second, tau_xfer_CaADP = 0.0534 second, tau_xfer_MgADP = 0.0534 second
  ATP_ss = ATP_tot - (CaATP_ss + MgATP_ss)
  d(CaATP_ss)/dtime = k_plus_CaATP * Ca_ss * ATP_ss - (Jxfer_CaATP * V_myo / V_ss + k_minus_CaATP * CaATP_ss)
  d(MgATP_ss)/dtime = k_plus_MgATP * Mg_ss * ATP_ss - (Jxfer_MgATP * V_myo / V_ss + k_minus_MgATP * MgATP_ss)
  ATP_i = ATP_tot - (CaATP_i + MgATP_i)
  d(CaATP_i)/dtime = Jxfer_CaATP + k_plus_CaATP * Ca_i * ATP_i - k_minus_CaATP * CaATP_i
  d(MgATP_i)/dtime = Jxfer_MgATP + k_plus_MgATP * Mg_i * ATP_i - k_minus_MgATP * MgATP_i
  Jxfer_CaATP = (CaATP_ss - CaATP_i) / tau_xfer_CaATP
  Jxfer_MgATP = (MgATP_ss - MgATP_i) / tau_xfer_MgATP
  ADP_ss = ADP_tot - (CaADP_ss + MgADP_ss)
  d(CaADP_ss)/dtime = k_plus_CaADP * Ca_ss * ADP_ss - (Jxfer_CaADP * V_myo / V_ss + k_minus_CaADP * CaADP_ss)
  d(MgADP_ss)/dtime = k_plus_MgADP * Mg_ss * ADP_ss - (Jxfer_MgADP * V_myo / V_ss + k_minus_MgADP * MgADP_ss)
  ADP_i = ADP_tot - (CaADP_i + MgADP_i)
  d(CaADP_i)/dtime = Jxfer_CaADP + k_plus_CaADP * Ca_i * ADP_i - k_minus_CaADP * CaADP_i
  d(MgADP_i)/dtime = Jxfer_MgADP + k_plus_MgADP * Mg_i * ADP_i - k_minus_MgADP * MgADP_i
  Jxfer_CaADP = (CaADP_ss - CaADP_i) / tau_xfer_CaADP
  Jxfer_MgADP = (MgADP_ss - MgADP_i) / tau_xfer_MgADP
  d(Mg_ss)/dtime = k_minus_MgATP * MgATP_ss + k_minus_MgADP * MgADP_ss - (k_plus_MgATP * Mg_ss * ATP_ss + k_plus_MgADP * Mg_ss * ADP_ss + Jxfer_Mg * V_myo / V_ss)
  d(Mg_i)/dtime = Jxfer_Mg + k_minus_MgATP * MgATP_i + k_minus_MgADP * MgADP_i - (k_plus_MgATP * Mg_i * ATP_i + k_plus_MgADP * Mg_i * ADP_i)
  Jxfer_Mg = (Mg_ss - Mg_i) / tau_xfer_Mg
Component extracellular_ion_concentrations
  values: Na_o = 138 millimolar, Ca_o = 2 millimolar, K_o = 4 millimolar
Component model_parameters
  values: V_myo = 2.584e-05 microlitre, V_ss = 1.2e-09 microlitre